Class: enzyme

Ligands:
FORX-428 (inhibitor, inhibition; pIC50 14.5; human)

Target: poly(ADP-ribose) glycohydrolase
Family: Poly ADP-ribosylating PARPs and poly(ADP-ribose) glycohydrolase
Genes: human PARG; mouse Parg; rat Parg